Flavonoid metabolism in Solanum habrochaites (Wild tomato) (Lycopersicon hirsutum)

Class: Flavonoid metabolism

Member: Myricetin 3'/5'-O-methyltransferase 1, gene MOMT1, UniProt F2YTN4, EC 2.1.1.267, 2.1.1.-
  myricetin + S-adenosyl-L-methionine => laricitrin + S-adenosyl-L-homocysteine + H(+) [RHEA:25629] PMID:21343428
  laricitrin + S-adenosyl-L-methionine => syringetin + S-adenosyl-L-homocysteine + H(+) [RHEA:25633] PMID:21343428
  a 3'-hydroxyflavone + S-adenosyl-L-methionine = a 3'-methoxyflavone + S-adenosyl-L-homocysteine + H(+) [RHEA:55332] PMID:21343428
  a 5'-hydroxy-3'-methoxyflavone + S-adenosyl-L-methionine = a 3',5'-dimethoxyflavone + S-adenosyl-L-homocysteine + H(+) [RHEA:55336] PMID:21343428
  quercetin + S-adenosyl-L-methionine => isorhamnetin + S-adenosyl-L-homocysteine + H(+) [RHEA:60944] PMID:21343428
  rhamnetin + S-adenosyl-L-methionine => rhamnacene + S-adenosyl-L-homocysteine + H(+) [RHEA:73271] PMID:21343428
  3',4',5,7-tetrahydroxy-3-methoxyflavone + S-adenosyl-L-methionine => 3,3'-O-dimethylquercetin + S-adenosyl-L-homocysteine + H(+) [RHEA:74715] PMID:21343428
  Evidence for the pathway: experimental (PMID:21343428)
Member: Myricetin 7/4'-O-methyltransferase 2, gene MOMT2, UniProt F2YTN5, EC 2.1.1.-, 2.1.1.82, 2.1.1.155
  quercetin + S-adenosyl-L-methionine => rhamnetin + S-adenosyl-L-homocysteine + H(+) [RHEA:73115] PMID:21343428
  kaempferol + S-adenosyl-L-methionine => kaempferide + S-adenosyl-L-homocysteine + H(+) [RHEA:15105] PMID:21343428
  myricetin + S-adenosyl-L-methionine => 7-O-methylmyricetin + S-adenosyl-L-homocysteine + H(+) [RHEA:74719] PMID:21343428
  kaempferide + S-adenosyl-L-methionine => 7,4'-O-dimethylkaempferol + S-adenosyl-L-homocysteine + H(+) [RHEA:74775] PMID:21343428
  isorhamnetin + S-adenosyl-L-methionine => 3',4'-O-dimethylquercetin + S-adenosyl-L-homocysteine + 2 H(+) [RHEA:74723] PMID:21343428
  3',4',5,7-tetrahydroxy-3-methoxyflavone + S-adenosyl-L-methionine => 3',4',5-trihydroxy-3,7-dimethoxyflavone + S-adenosyl-L-homocysteine + H(+) [RHEA:16181] PMID:21343428
  rhamnetin + S-adenosyl-L-methionine => 7,4'-O-dimethylquercetin + S-adenosyl-L-homocysteine + H(+) [RHEA:74731] PMID:21343428
  syringetin + S-adenosyl-L-methionine => 7,3',5'-O-trimethylmyricetin + S-adenosyl-L-homocysteine + H(+) [RHEA:74735] PMID:21343428
  3',4',5'-O-trimethylmyricetin + S-adenosyl-L-methionine => 7,3',4',5'-O-tetramethylmyricetin + S-adenosyl-L-homocysteine [RHEA:74739] PMID:21343428
  Evidence for the pathway: experimental (PMID:21343428)
Member: Myricetin 3-O-methyltransferase 3, gene MOMT3, UniProt M9Z1G5, EC 2.1.1.-, 2.1.1.76
  kaempferol + S-adenosyl-L-methionine => 3-O-methylkaempferol + S-adenosyl-L-homocysteine + H(+) [RHEA:74743] PMID:22711283
  quercetin + S-adenosyl-L-methionine => 3',4',5,7-tetrahydroxy-3-methoxyflavone + S-adenosyl-L-homocysteine + H(+) [RHEA:17673] PMID:22711283
  myricetin + S-adenosyl-L-methionine => 3-O-methylmyricetin + S-adenosyl-L-homocysteine + H(+) [RHEA:74747] PMID:22711283
  kaempferide + S-adenosyl-L-methionine => 3,4'-O-dimethylkaempferol + S-adenosyl-L-homocysteine + H(+) [RHEA:74755] PMID:22711283
  isorhamnetin + S-adenosyl-L-methionine => 3,3'-O-dimethylquercetin + S-adenosyl-L-homocysteine + H(+) [RHEA:74759] PMID:22711283
  rhamnetin + S-adenosyl-L-methionine => 3',4',5-trihydroxy-3,7-dimethoxyflavone + S-adenosyl-L-homocysteine + H(+) [RHEA:74763] PMID:22711283
  laricitrin + S-adenosyl-L-methionine => 3,3'-O-dimethylmyricetin + S-adenosyl-L-homocysteine + H(+) [RHEA:74779] PMID:22711283
  syringetin + S-adenosyl-L-methionine => 3,3',5'-O-trimethylmyricetin + S-adenosyl-L-homocysteine + H(+) [RHEA:74767] PMID:22711283
  Evidence for the pathway: experimental (PMID:22711283)
